IMP biosynthesis via de novo pathway in Halobacterium salinarum (strain ATCC 700922 / JCM 11081 / NRC-1) (Halobacterium halobium)

Class: Purine metabolism

Sub-pathway: 5-amino-1-(5-phospho-D-ribosyl)imidazole from N(2)-formyl-N(1)-(5-phospho-D-ribosyl)glycinamide
Step 1 of 2: Phosphoribosylformylglycinamidine synthase subunit PurL, gene purL (VNG_0864G), UniProt Q9HR49, EC 6.3.5.3
  N(2)-formyl-N(1)-(5-phospho-beta-D-ribosyl)glycinamide + L-glutamine + ATP + H2O = 2-formamido-N(1)-(5-O-phospho-beta-D-ribosyl)acetamidine + L-glutamate + ADP + phosphate + H(+) [RHEA:17129]
  Location: Cytoplasm
  Evidence for the pathway: by sequence model
Step 1 of 2: Phosphoribosylformylglycinamidine synthase subunit PurQ, gene purQ (VNG_1945G), UniProt Q9HNU2, EC 6.3.5.3, 3.5.1.2
  N(2)-formyl-N(1)-(5-phospho-beta-D-ribosyl)glycinamide + L-glutamine + ATP + H2O = 2-formamido-N(1)-(5-O-phospho-beta-D-ribosyl)acetamidine + L-glutamate + ADP + phosphate + H(+) [RHEA:17129]
  L-glutamine + H2O = L-glutamate + NH4(+) [RHEA:15889]
  Location: Cytoplasm
  Function: Part of the phosphoribosylformylglycinamidine synthase complex involved in the purines biosynthetic pathway. Catalyzes the ATP-dependent conversion of formylglycinamide ribonucleotide (FGAR) and glutamine to yield formylglycinamidine ribonucleotide (FGAM) and glutamate. The FGAM synthase complex is composed of three subunits. PurQ produces an ammonia molecule by converting glutamine to glutamate. PurL transfers the ammonia molecule to FGAR to form FGAM in an ATP-dependent manner. PurS interacts with PurQ and PurL and is thought to assist in the transfer of the ammonia molecule from PurQ to PurL.
  Evidence for the pathway: by sequence model

Sub-pathway: 5-amino-1-(5-phospho-D-ribosyl)imidazole-4-carboxamide from 5-amino-1-(5-phospho-D-ribosyl)imidazole-4-carboxylate
Step 1 of 2: Putative phosphoribosylaminoimidazole-succinocarboxamide synthase, gene purC (VNG_1939G), UniProt Q9HNU7, EC 6.3.2.6
  5-amino-1-(5-phospho-D-ribosyl)imidazole-4-carboxylate + L-aspartate + ATP = (2S)-2-[5-amino-1-(5-phospho-beta-D-ribosyl)imidazole-4-carboxamido]succinate + ADP + phosphate + 2 H(+) [RHEA:22628]

Sub-pathway: IMP from 5-formamido-1-(5-phospho-D-ribosyl)imidazole-4-carboxamide
Step 1 of 1: IMP cyclohydrolase, gene purO (VNG_2371C), UniProt Q9HMV4, EC 3.5.4.10
  IMP + H2O = 5-formamido-1-(5-phospho-D-ribosyl)imidazole-4-carboxamide [RHEA:18445]
  Evidence for the pathway: by sequence model
